3,4',5-trimethoxystilbene
Cricetulus griseus, Comparative Toxicogenomics Database, MeSH C497286

Effects on cell and tissue processes:
- 3,4',5-trimethoxystilbene inhibits the reaction [Hydrogen Peroxide results in increased DNA catabolic process], in CHO Cells (PMID 24075811)
- 3,4',5-trimethoxystilbene results in decreased DNA catabolic process, in CHO Cells (PMID 24075811)
